PLP1, patatin-related phospholipase A (Arabidopsis thaliana)

Lipid-related gene in the LIPID MAPS Proteome Database (LMP010738). Gene ID 829861. UniProt A8MR01, O23179.

Synonyms: AP22.83; AP22_83; AtPLAIVA; phospholipase A IVA; PLA IVA; PLP1
Summary: Patatin-related phospholipase A. Expressed strongly and exclusively in roots. AtplaIVA-null mutants have reduced lateral root development. Phosphorylation by calcium-dependent protein kinases in vitro enhances its activity.
Similarity: Contains patatin domain.
GO process: lipid metabolic process (IEA)
Domains: Acyl transferase/acyl hydrolase/lysophospholipase; Patatin/Phospholipase A2-related